ESYT2: pathway-derived functional interactions
Reactome functional interaction network. Organism: Homo sapiens.

- ESYT2 is functionally linked, without direction, to [same complex] ESYT1, ESYT3.